Organism: Klebsiella pneumoniae

Regulator: Trifunctional NAD biosynthesis/regulator protein NadR, gene nadR, UniProt P47981, EC 2.7.7.1, 2.7.1.22
  beta-nicotinamide D-ribonucleotide + ATP + H(+) = diphosphate + NAD(+) [RHEA:21360]
  beta-nicotinamide D-riboside + ATP = beta-nicotinamide D-ribonucleotide + ADP + H(+) [RHEA:14017]
  Location: Cell membrane; Peripheral membrane protein. Cytoplasm
  Function: This enzyme has three activities: DNA binding, nicotinamide mononucleotide (NMN) adenylyltransferase and ribosylnicotinamide (RN) kinase. The DNA-binding domain binds to the nadB operator sequence in an NAD- and ATP-dependent manner. As NAD levels increase within the cell, the affinity of NadR for the nadB operator regions of nadA, nadB, and pncB increases, repressing the transcription of these genes. The RN kinase activity catalyzes the phosphorylation of RN to form nicotinamide ribonucleotide. The NMN adenylyltransferase activity catalyzes the transfer of the AMP moiety of ATP to nicotinamide ribonucleotide to form NAD(+). The NMN adenylyltransferase domain also functions as the NAD and ATP sensor (By similarity).

Sub-pathway: NAD(+) from nicotinamide D-ribonucleotide
Step 1 of 1: Trifunctional NAD biosynthesis/regulator protein NadR, gene nadR, UniProt P47981, EC 2.7.7.1, 2.7.1.22
  beta-nicotinamide D-ribonucleotide + ATP + H(+) = diphosphate + NAD(+) [RHEA:21360]
  beta-nicotinamide D-riboside + ATP = beta-nicotinamide D-ribonucleotide + ADP + H(+) [RHEA:14017]
  Location: Cell membrane; Peripheral membrane protein. Cytoplasm

Pathway: NAD(+) biosynthesis (cofactor biosynthesis) in Klebsiella pneumoniae.
